Organism: Macaca fascicularis (Crab-eating macaque) (Cynomolgus monkey)

Sub-pathway: L-proline from L-glutamate 5-semialdehyde
Step 1 of 1: Pyrroline-5-carboxylate reductase 2, gene PYCR2, UniProt Q4R6W7, EC 1.5.1.2
  (S)-1-pyrroline-5-carboxylate + NADPH + 2 H(+) => L-proline + NADP(+) [RHEA:14109]
  (S)-1-pyrroline-5-carboxylate + NADH + 2 H(+) => L-proline + NAD(+) [RHEA:14105]
  Location: Cytoplasm. Mitochondrion
Step 1 of 1: Pyrroline-5-carboxylate reductase 3, gene PYCR3, UniProt Q4R531, EC 1.5.1.2
  (S)-1-pyrroline-5-carboxylate + NADPH + 2 H(+) => L-proline + NADP(+) [RHEA:14109]
  (S)-1-pyrroline-5-carboxylate + NADH + 2 H(+) => L-proline + NAD(+) [RHEA:14105]
  Location: Cytoplasm
  Evidence for the pathway: by similarity

Pathway: L-proline biosynthesis (amino-acid biosynthesis) in Macaca fascicularis (Crab-eating macaque) (Cynomolgus monkey).
